Candidate Homo sapiens genes, from OCR of the figure and alias matching: PTEN, TSC2, MTOR, TSC1

Caption: Akt regulates growth by phosphorylating and inhibiting the TSC1-TSC2 complex in drosophila. A schematic representation of genetic epistasis illustrates that stimulation of Akt activity, by activation of IR, PI(3)K, or loss of PTEN, results in TSC2 phosphorylation. This event inactivates TSC1–TSC2 complex. The inactivation results in increased cell growth, mediated by downstream inhibition of mTOR and activation of S6K.
Paper: Computational Systems Bioinformatics and Bioimaging for Pathway Analysis and Drug Screening. Xiaobo Zhou, et al. Proc IEEE Inst Electr Electron Eng. ;96(8):1310-1331. PMC2790217, F17
Pathway figure: Akt regulates growth by phosphorylating and inhibiting the TSC1-TSC2 complex in drosophila
